bisphenol A
Gobiocypris rarus, Comparative Toxicogenomics Database, MeSH C006780

Bisphenol A results in increased expression of mRNA:
- ABCG5, AGRN, AHRRB, AHSG1, AK5, ALDOB, AND3, ANXA1A, AOX6, APOA1B, APOA2, APOBB.1, APOC2, APODB, APOM, AQP12, AQP4, ARHGAP27, ARHGAP42A, ARHGEF18B, ATP10A, BCL6AA, BEND5, BHMT, BIN1B, C3A.1, C3A.6, CABP1A, CABP1B, CACNA1C, CACNA1FB, CADM2A, CCDC172, CCDC73, CD247, CDH10A, CDH2, CDS2, CFD, CHIA.5, CHRNA1, CHRNA4B, CHST10, CKMB, CLCNK, CNTFR, COL5A2A, COL6A6, COL9A1B, COLEC12, CP, CRB2B, CRFB1, CRHB, CRISPLD1B, CRP2, CTDNEP1B, CTSD, CTTNBP2, CXXC5A, DDC, DENND2B, DPP6B, ENTPD2A.1, EPD, EPHA7, FABP10A, FABP7A, FADS2, FAM131A, FAM20CL, FBLN1, FBXO40.1, FGA, FGB, FGG, FHL1A, GALT, GCGB, GEM, GGT1A, GLRA4A, GNMT, GNPDA1, GNRHR4, GPAT2, GRINAB, GRNA, GSNA, HAO1, HER1, HER3, HMOX1A, HP, HPDA, HPRT1L, HPX, IFITM5, INKA1A, ITK, KCND2, KDM6BB, KITB, KLF2B, KNG1, LAD1, LAMA5, LARGE1, LARGE2, LIX1L, LRRC8C, LYRM7, LYZ, MAP2K7, MARCKSL1A, MASP2, MB21D2, MCTP2A, MESPAA, METTL22, MHC1UKA, MLF1, MMP11B, MON1BA, MSMO1, MTSS1LA, MXA, MYBPC2A, MYCT1A, MYO16, MYO1F, MYT1LA, NANOS1, NCF1, NCOA6, NELL2B, NEURL1AB, NF1A, NKTR, NLGN2A, NMT1B, NOXO1B, NR1D1, NRBP2B, NRROS, NSD3, OPN5, OPTN, OXGR1A.1, PAH (PMID 26364221)
- PCK1, PCNP, PCOLCEB, PCSK5A, PDCD2, PDIA2, PFKFB1, PKZ, PLA1A, PLA2G4AA, PLEKHF1, PLG, PLS3, PNCK, POPDC1, PPM1LA, PPP1R1B, PPTC7A, PROX2, PRTFDC1, PTPRUB, PTS, RAB30, RBM28, RBP4, RETSAT, RIPPLY1, RNFT1, RUNDC3B, RXRAB, SAMSN1B, SCN1LAB, SERPINA1, SERPINB1, SERPINC1, SERPIND1, SERPING1, SEZ6B, SH2D4BB, SHTN1, SKOR1A, SLC15A1B, SLC6A14, SOUL2, SPIRE1A, SSBP3A, STAG2A, STXBP5L, STYK1, SYT1A, TAPBP.2, TAS1R1, TAT, TFA, TMEM179, TMEM254, TMOD4, TNC, TRIM46B, TSC22D2, TTYH3B, U2SURP, UCP1, VTG1, VTG2, VTG3, VTNB, VWA2, WDR5, WNT5A, ZCCHC14, ZNF503 (PMID 26364221)
- AIFM1, CBX3, DNMT3BA, DUOX1, KDM5C, NOS2A, NSD2, PHF8 (PMID 34010735)
- APLNR, CELA2A, CYP3A65, FABP6, GJA1B, MHC1UBA, PALM1B, SLC26A4 (PMID 27183338)
- ANGPTL4, APOC1, APOEB, CYP27A1, TSPO, UBC (PMID 37742580)
- CBSA, CBSB, DNMT1, DNMT3AB, G6PD, TET3 (PMID 27474941)
- APOB, DGAT1A, DGAT1B, GPAT3 (PMID 33621748)
- CYP11A1, CYP17A1, CYP19A1A, STAR (PMID 22710023)
- ESR2B, HSD3B, MBD2, MECP2 (PMID 30244057)
- ALPK3B, SEPTIN5A, SLC2A15B (PMID 35381366)
- HSD11B2, NR5A1A, NR5A1B (PMID 25048937)
- BMP15, GDF9 (PMID 24914497)
- FASN, SREBF1 (PMID 30579156)
- MAPK8A, MAPK8B (PMID 35193009)
- BCL2 (PMID 27561114)
- ESR1 (PMID 21111493)
- FOXL2 (PMID 21850400)
- GNRH3 (PMID 23174456)
- MAPK11 (PMID 30639874)
- NOS2 (PMID 26595511)

Bisphenol A results in decreased expression of mRNA:
- ABHD2B, ADAMTS10, ADAMTSL7, ADIPOR1B, AMY2A, ANKRD33AA, ANKRD6A, ANTKMT, ARHGAP22, ATF7B, BBS5, BCAR1, BLNK, C6, C6AST3, C7B, CALM2A, CAPN1A, CAPN2A, CAPN2L, CBARPB, CCDC24, CCSAPB, CDHR1A, CDKL5, CEBPB, CEBPD, CEL.2, CHRNA7, CISH, CLTCA, CMTM7, CNTF, CNTN5, COL15A1B, CPA5, CPB1, CREG1, CTRB1, CTRL, DAO.2, DBX1B, DCLK1A, DENND4A, DISC1, DKK3B, DLGAP3, DPF1, DPYDB, DUSP10, ECE1, EDNRBA, EIF3EA, ELA2, ELA2L, ELA3L, ENPP2, FAHD2A, FECH, FEZ1, FGD5A, FGF13A, FKBP5, FLT4, FUT8A, FZD3A, GATM, GBX2, GGCTB, GJB10, GJB7, GLCCI1, GPR37L1A, GRNA.1, GSE1, GSTO2, HACL1, HMCN1, HMGB1B, IGHV4-5, IGSF9BB, IRS2A, ITGA6B, KCNH2B, KCNMA1A, KSR2, LGSN, LYPD6B, MALT1, MAP2, MAP3K3, MAP4K5, MBOAT1, MGAT4B, MGST1.2, MHC1UBA, MMD, MMP13B, MTERF1, NAALAD2, NAPEPLD, NECAB2, NECTIN4, NEGR1, NFIL3-6, NGFA, NOD2, NR1D2A, NR1D4B, NR4A2B, NRXN2A, NTRK3A, NUDT13, OPCML, PALD1B, PALMDA, PANK2, PCP4A, PCSK9, PDF, PDK2B, PFN1, PIGC, PLEK2, PPP1R13BA, PRSS1, PRSS59.1, PSMA6L, PTH2, PTPN22, PXDC1B, RAB3C, RAB6BA, RAC3B, RCE1A, RGS4, RIC8A, ROBO3, RRAD, SAP130A, SATB1A, SCN8AA, SELP, SEPTIN5B, SH2D3CA, SID4, SIRT5, SLC1A3A, SLC45A2, SLC6A1A (PMID 26364221)
- SLC9A6A, SMARCA2, SPA17, SPOCK3, SPON2A, SPSB4A, SSH1B, SSTR5, SULT1ST3, TMEM175, TMEM63C, TMTC2A, TNNI2B.2, TRAF4B, TRAF5, TRIM44, TRPM4B.2, TSPAN18A, TUBA1B, UGT1B1, UGT1B3, UGT2A2, UNC45B, VIM, XPNPEP2 (PMID 26364221)
- CXCR3, CXCR5, IFNG, IL1B, IRF3, TICAM1, TLR4, TNF, TRAF6 (PMID 26595511)
- APOE, DNMT3A, HSD17B12A, SULT2ST3, UGT2A3, VTG1, VTG2, ZP2.2 (PMID 27183338)
- BAX, BIRC5, CASP9, CCNA1, CYC1, GAS1A, KPNA7, MCL1B (PMID 27561114)
- GUCY1B3, IL6ST, IREB2, IVD, JARID2, JMJD1CB, KDM4D, ROS1 (PMID 34010735)
- BMP2, BMP4, BMP6, COL2A1, LOXL1, RUNX2, SOX9A (PMID 30075455)
- C6AST4, NCOA2, RNF213A, TFCP2L1, TINAGL1 (PMID 35381366)
- ACACA, ACACB, FASN, GPAM (PMID 26494506)
- APOC2, GPD1A, PGK1, TPI1 (PMID 33621748)
- CDH2, CLDN3D, GJA1B, OCLNB (PMID 35193009)
- DNMT3BA, GNMT, TET1 (PMID 27474941)
- CYP19A1A, CYP19A1B (PMID 20594974)
- ESR1, HSD11B2 (PMID 30244057)
- APOC1 (PMID 36860429)
- CYP11A1 (PMID 28501544)
- CYP19A1 (PMID 23174456)
- ESR2B (PMID 21111493)
- ME1 (PMID 37742580)
- OCLN (PMID 30639874)
- STAR (PMID 22710023)
- SULT1ST4 (PMID 25038724)

Bisphenol A affects the expression of mRNA:
- CCNE2, OPRD1B, OXCT1B, SOX9A, UNC5B (PMID 26364221)
- CYP3A, NR1I2, SULT1ST6 (PMID 25038724)
- VTG1, VTG2, VTG3 (PMID 28888792)
- APOC1, GPAT4 (PMID 33621748)
- ACACA (PMID 30579156)
- APOA1 (PMID 34678657)
- APOE (PMID 34863079)
- CPT1A (PMID 26494506)
- CYP17A1 (PMID 28501544)
- DNMT3BB.3 (PMID 27474941)
- TJP1A (PMID 35193009)
- WEE2 (PMID 27561114)

Bisphenol A affects the expression of protein:
- CDH2, CLDN3D, CREB1, CTNNB1, MMP2, MMP9, RELA, SP1 (PMID 35193009)
- BCL2 (PMID 27561114)
- PPARG (PMID 35381366)
- SREBF1 (PMID 30579156)

Bisphenol A results in decreased expression of protein:
- GJA1B, IL1B, MMP1, OCLNB, TJP1A, TNF (PMID 35193009)
- CTNNB1, OCLN (PMID 30639874)
- TET1 (PMID 28030787)

Bisphenol A results in increased expression of protein:
- G6PD, GNMT (PMID 27474941)
- APOA1 (PMID 34678657)
- APOE (PMID 34863079)
- BAX (PMID 27561114)
- IL1B (PMID 34010735)
- TNF (PMID 35193009)
- TNFA (PMID 30639874)

Bisphenol A results in increased activity of protein:
- ACACA, FASN, GPAM (PMID 26494506)

Bisphenol A affects the methylation of promoter:
- APOA1 (PMID 34678657)
- CPT1A (PMID 30579156)

Bisphenol A affects the methylation of gene:
- CYP17A1 (PMID 28501544)
- CYP19A1A (PMID 25125231)

Bisphenol A results in increased methylation of 5' UTR:
- HSD11B2, STAR (PMID 30244057)

Bisphenol A results in decreased activity of protein:
- CAT (PMID 36860429)

Bisphenol A results in increased methylation of gene:
- CYP11A1 (PMID 28501544)

Bisphenol A results in decreased methylation of 5' UTR:
- HSD3B (PMID 30244057)

Interactions in context:
- bisphenol A affects the reaction [SREBF1 protein binds to ACACA promoter] (PMID 30579156)
- bisphenol A promotes the reaction [ESRRGA protein binds to APOA1 promoter] (PMID 34678657)
- allicin inhibits the reaction [bisphenol A results in decreased expression of APOC1 mRNA] (PMID 36860429)
- [Betaine co-treated with bisphenol A] results in decreased expression of APOC1 mRNA (PMID 36860429)
- Bile Acids and Salts inhibits the reaction [bisphenol A results in decreased expression of APOC1 mRNA] (PMID 36860429)
- [Inositol co-treated with bisphenol A] results in decreased expression of APOC1 mRNA (PMID 36860429)
- [Resveratrol co-treated with bisphenol A] results in decreased expression of APOC1 mRNA (PMID 36860429)
- allicin inhibits the reaction [bisphenol A results in decreased expression of APOC2 mRNA] (PMID 36860429)
- [Betaine co-treated with bisphenol A] results in decreased expression of APOC2 mRNA (PMID 36860429)
- Bile Acids and Salts inhibits the reaction [bisphenol A results in decreased expression of APOC2 mRNA] (PMID 36860429)
- Inositol inhibits the reaction [bisphenol A results in decreased expression of APOC2 mRNA] (PMID 36860429)
- Resveratrol inhibits the reaction [bisphenol A results in decreased expression of APOC2 mRNA] (PMID 36860429)
- [allicin co-treated with bisphenol A] results in decreased expression of APOE mRNA (PMID 36860429)
- [Betaine co-treated with bisphenol A] results in decreased expression of APOE mRNA (PMID 36860429)
- Bile Acids and Salts inhibits the reaction [bisphenol A results in decreased expression of APOE mRNA] (PMID 36860429)
- [bisphenol A affects the methylation of APOE promoter] affects the reaction [ESRRG protein binds to APOE promoter] (PMID 34863079)
- bisphenol A affects the reaction [ESRRG protein binds to APOE promoter] (PMID 34863079)
- [Inositol co-treated with bisphenol A] results in decreased expression of APOE mRNA (PMID 36860429)
- [Resveratrol co-treated with bisphenol A] results in decreased expression of APOE mRNA (PMID 36860429)
- [allicin co-treated with bisphenol A] results in decreased activity of CAT protein (PMID 36860429)
- [Betaine co-treated with bisphenol A] results in decreased activity of CAT protein (PMID 36860429)
- Bile Acids and Salts inhibits the reaction [bisphenol A results in decreased activity of CAT protein] (PMID 36860429)
- Inositol inhibits the reaction [bisphenol A results in decreased activity of CAT protein] (PMID 36860429)
- Resveratrol inhibits the reaction [bisphenol A results in decreased activity of CAT protein] (PMID 36860429)
- bisphenol A affects the reaction [SREBF1 protein binds to CPT1A promoter] (PMID 30579156)
- [bisphenol A affects the methylation of CYP19A1A gene] which affects the expression of CYP19A1A mRNA (PMID 25125231, 25125231)
- bisphenol A inhibits the reaction [ESR1 protein binds to HSD11B2 promoter] (PMID 30244057)
- bisphenol A inhibits the reaction [ESR1 protein binds to STAR promoter] (PMID 30244057)
- bisphenol A promotes the reaction [ESR1 protein binds to HSD3B promoter] (PMID 30244057)
- [allicin co-treated with bisphenol A] results in increased expression of FASN protein (PMID 36860429)
- Betaine inhibits the reaction [bisphenol A results in increased activity of FASN protein] (PMID 36860429)
- Bile Acids and Salts inhibits the reaction [bisphenol A results in increased activity of FASN protein] (PMID 36860429)
- bisphenol A affects the reaction [SREBF1 protein binds to FASN promoter] (PMID 30579156)
- Inositol inhibits the reaction [bisphenol A results in increased activity of FASN protein] (PMID 36860429)
- Resveratrol inhibits the reaction [bisphenol A results in increased activity of FASN protein] (PMID 36860429)
- bisphenol A affects the reaction [SP1 protein binds to GJA1B 5' UTR] (PMID 35193009)
- [allicin co-treated with bisphenol A] results in decreased expression of GPD1A mRNA (PMID 36860429)
- [Betaine co-treated with bisphenol A] results in decreased expression of GPD1A mRNA (PMID 36860429)
- [Bile Acids and Salts co-treated with bisphenol A] results in decreased expression of GPD1A mRNA (PMID 36860429)
- Inositol inhibits the reaction [bisphenol A results in decreased expression of GPD1A mRNA] (PMID 36860429)
- [Resveratrol co-treated with bisphenol A] results in decreased expression of GPD1A mRNA (PMID 36860429)
- bisphenol A affects the reaction [SP1 protein binds to OCLNB 5' UTR] (PMID 35193009)
- [allicin co-treated with bisphenol A] results in decreased expression of PGK1 mRNA (PMID 36860429)
- [Betaine co-treated with bisphenol A] results in decreased expression of PGK1 mRNA (PMID 36860429)
- [Bile Acids and Salts co-treated with bisphenol A] results in decreased expression of PGK1 mRNA (PMID 36860429)
- [Inositol co-treated with bisphenol A] results in decreased expression of PGK1 mRNA (PMID 36860429)
- [Resveratrol co-treated with bisphenol A] results in decreased expression of PGK1 mRNA (PMID 36860429)
- bisphenol A promotes the reaction [RXRBA protein binds to STAR gene] (PMID 35381366)
- [allicin co-treated with bisphenol A] results in decreased expression of TPI1 mRNA (PMID 36860429)
- [Betaine co-treated with bisphenol A] results in decreased expression of TPI1 mRNA (PMID 36860429)
- [Bile Acids and Salts co-treated with bisphenol A] results in decreased expression of TPI1 mRNA (PMID 36860429)
- Inositol inhibits the reaction [bisphenol A results in decreased expression of TPI1 mRNA] (PMID 36860429)
- [Resveratrol co-treated with bisphenol A] results in decreased expression of TPI1 mRNA (PMID 36860429)

Effects on cell and tissue processes:
- allicin inhibits the reaction [bisphenol A results in increased acetyl-CoA carboxylase activity], in Liver (PMID 36860429)
- [Betaine co-treated with bisphenol A] results in increased acetyl-CoA carboxylase activity, in Liver (PMID 36860429)
- Bile Acids and Salts inhibits the reaction [bisphenol A results in increased acetyl-CoA carboxylase activity], in Liver (PMID 36860429)
- bisphenol A results in increased acetyl-CoA carboxylase activity, in Liver (PMID 36860429)
- Inositol inhibits the reaction [bisphenol A results in increased acetyl-CoA carboxylase activity], in Liver (PMID 36860429)
- Resveratrol inhibits the reaction [bisphenol A results in increased acetyl-CoA carboxylase activity], in Liver (PMID 36860429)
- bisphenol A affects acylglycerol metabolic process, in Liver (PMID 33621748)
- [bisphenol A affects acylglycerol metabolic process] which results in decreased abundance of Diglycerides, in Liver (PMID 33621748)
- bisphenol A affects androgen metabolic process, in Tissues (PMID 27183338)
- [bisphenol A affects androgen metabolic process] which results in increased abundance of 11-ketotestosterone, in Tissues (PMID 27183338)
- [bisphenol A affects androgen metabolic process] which results in increased abundance of Testosterone, in Tissues (PMID 27183338)
- [allicin co-treated with bisphenol A] results in increased carnitine O-palmitoyltransferase activity, in Liver (PMID 36860429)
- [Betaine co-treated with bisphenol A] results in increased carnitine O-palmitoyltransferase activity, in Liver (PMID 36860429)
- Bile Acids and Salts inhibits the reaction [bisphenol A results in increased carnitine O-palmitoyltransferase activity], in Liver (PMID 36860429)
- bisphenol A affects carnitine O-palmitoyltransferase activity, in Liver (PMID 26494506)
- bisphenol A results in increased carnitine O-palmitoyltransferase activity, in Liver (PMID 36860429)
- Inositol inhibits the reaction [bisphenol A results in increased carnitine O-palmitoyltransferase activity], in Liver (PMID 36860429)
- [Resveratrol co-treated with bisphenol A] results in increased carnitine O-palmitoyltransferase activity, in Liver (PMID 36860429)
- bisphenol A affects cholesterol metabolic process, in Testis (PMID 34678657)
- [bisphenol A affects cholesterol metabolic process] which affects the abundance of Cholesterol, HDL, in Testis (PMID 34678657)
- [bisphenol A affects cholesterol metabolic process] which results in decreased abundance of Cholesterol, in Testis (PMID 34678657)
- bisphenol A results in increased DNA methylation, in Testis (PMID 25125231)
- bisphenol A results in increased DNA methylation, in Ovary (PMID 25125231)
- bisphenol A affects DNA methylation on cytosine within a CG sequence, in Liver (PMID 34863079)
- [bisphenol A affects DNA methylation on cytosine within a CG sequence] which affects the methylation of APOE promoter, in Liver (PMID 34863079)
- bisphenol A results in decreased endochondral ossification, in Embryonic Structures, Head (PMID 30075455)
- bisphenol A results in decreased establishment of Sertoli cell barrier, in Testis (PMID 30639874)
- bisphenol A results in increased estrogen biosynthetic process, in Serum (PMID 28501544)
- bisphenol A affects the reaction [Dietary Fats results in increased fat cell differentiation], in Abdominal Fat (PMID 33010594)
- bisphenol A results in decreased fertilization, in Spermatozoa (PMID 37742580)
- bisphenol A results in decreased glutathione biosynthetic process (PMID 26364221)
- bisphenol A affects glutathione metabolic process, in Testis (PMID 28030787)
- [bisphenol A affects glutathione metabolic process] which results in increased abundance of Glutathione, in Testis (PMID 28030787)
- [allicin co-treated with bisphenol A] results in decreased glutathione peroxidase activity, in Liver (PMID 36860429)
- [Betaine co-treated with bisphenol A] results in decreased glutathione peroxidase activity, in Liver (PMID 36860429)
- Bile Acids and Salts inhibits the reaction [bisphenol A results in decreased glutathione peroxidase activity], in Liver (PMID 36860429)
- bisphenol A results in decreased glutathione peroxidase activity, in Liver (PMID 36860429)
- Inositol inhibits the reaction [bisphenol A results in decreased glutathione peroxidase activity], in Liver (PMID 36860429)
- Resveratrol inhibits the reaction [bisphenol A results in decreased glutathione peroxidase activity], in Liver (PMID 36860429)
- allicin inhibits the reaction [bisphenol A results in increased glycerol-3-phosphate O-acyltransferase activity], in Liver (PMID 36860429)
- Betaine inhibits the reaction [bisphenol A results in increased glycerol-3-phosphate O-acyltransferase activity], in Liver (PMID 36860429)
- Bile Acids and Salts inhibits the reaction [bisphenol A results in increased glycerol-3-phosphate O-acyltransferase activity], in Liver (PMID 36860429)
- bisphenol A results in increased glycerol-3-phosphate O-acyltransferase activity, in Liver (PMID 36860429)
- Inositol inhibits the reaction [bisphenol A results in increased glycerol-3-phosphate O-acyltransferase activity], in Liver (PMID 36860429)
- Resveratrol inhibits the reaction [bisphenol A results in increased glycerol-3-phosphate O-acyltransferase activity], in Liver (PMID 36860429)
- bisphenol A results in decreased hatching, in Ovum (PMID 35193009)
- bisphenol A results in decreased hatching, in Embryo, Nonmammalian (PMID 30075455)
- bisphenol A results in increased homocysteine metabolic process, in Testis (PMID 27474941)
- [bisphenol A results in increased homocysteine metabolic process] which results in increased abundance of Homocysteine, in Testis (PMID 27474941)
- bisphenol A results in increased hydrogen peroxide biosynthetic process (PMID 26364221, 26595511)
- bisphenol A results in increased leukocyte migration involved in inflammatory response, in Testis (PMID 30639874)
- allicin inhibits the reaction [bisphenol A results in increased lipid droplet formation], in Liver (PMID 36860429)
- Bile Acids and Salts inhibits the reaction [bisphenol A results in increased lipid droplet formation], in Liver (PMID 36860429)
- bisphenol A results in increased lipid droplet formation, in Liver (PMID 33621748, 36860429)
- Inositol inhibits the reaction [bisphenol A results in increased lipid droplet formation], in Liver (PMID 36860429)
- Resveratrol inhibits the reaction [bisphenol A results in increased lipid droplet formation], in Liver (PMID 36860429)
- bisphenol A affects lipid metabolic process, in Liver (PMID 33621748)
- bisphenol A affects lipid metabolic process, in Testis (PMID 37742580)
- [bisphenol A affects lipid metabolic process] which results in decreased abundance of Diglycerides, in Liver (PMID 33621748)
- [bisphenol A affects lipid metabolic process] which results in decreased abundance of Diglycerides, in Testis (PMID 37742580)
- [bisphenol A affects lipid metabolic process] which results in decreased abundance of Phosphatidylglycerols, in Testis (PMID 37742580)
- [bisphenol A affects lipid metabolic process] which results in decreased abundance of Sphingomyelins, in Testis (PMID 37742580)
- [bisphenol A affects lipid metabolic process] which results in decreased abundance of Triglycerides, in Testis (PMID 37742580)
- [bisphenol A affects lipid metabolic process] which results in increased abundance of Lipids, in Liver (PMID 33621748)
- [bisphenol A affects lipid metabolic process] which results in increased abundance of Phosphatidylcholines, in Testis (PMID 37742580)
- [bisphenol A affects lipid metabolic process] which results in increased abundance of phosphatidylethanolamine, in Testis (PMID 37742580)
- [bisphenol A affects lipid metabolic process] which results in increased abundance of Phosphatidylserines, in Testis (PMID 37742580)
- [bisphenol A affects lipid metabolic process] which results in increased abundance of Triglycerides, in Liver (PMID 33621748)
- bisphenol A affects male germ cell proliferation, in Spermatocytes (PMID 35381366)
- bisphenol A results in decreased musculoskeletal movement, in Embryo, Nonmammalian (PMID 30075455)
- bisphenol A results in increased NADP metabolic process, in Testis (PMID 27474941)
- [bisphenol A results in increased NADP metabolic process] which results in increased abundance of NADP, in Testis (PMID 27474941)
- bisphenol A results in increased negative regulation of catalase activity, in Testis (PMID 34010735)
- bisphenol A results in increased negative regulation of DNA methylation, in Testis (PMID 34010735)
- bisphenol A results in increased negative regulation of establishment of Sertoli cell barrier, in Testis (PMID 35193009)
- bisphenol A results in increased negative regulation of flagellated sperm motility, in Spermatozoa (PMID 34010735)
- bisphenol A affects nitric oxide biosynthetic process (PMID 26595511)
- bisphenol A results in decreased oocyte growth, in Ovum (PMID 30075455)
- bisphenol A results in increased positive regulation of apoptotic process, in Testis, Spermatocytes (PMID 27561114)
- bisphenol A results in decreased positive regulation of DNA demethylation, in Testis (PMID 28030787)
- [bisphenol A results in decreased positive regulation of DNA demethylation] which results in decreased abundance of 5-hydroxymethylcytosine, in Testis (PMID 28030787)
- [bisphenol A results in decreased positive regulation of DNA demethylation] which results in increased abundance of 5-Methylcytosine, in Testis (PMID 28030787)
- bisphenol A results in increased positive regulation of DNA methylation, in Testis (PMID 27474941)
- bisphenol A results in increased positive regulation of estradiol secretion, in Serum (PMID 30244057)
- bisphenol A affects positive regulation of estrogen biosynthetic process, in Tissues (PMID 27183338)
- [bisphenol A affects positive regulation of estrogen biosynthetic process] which results in increased abundance of Estradiol, in Tissues (PMID 27183338)
- bisphenol A results in increased positive regulation of estrogen biosynthetic process, in Tissues (PMID 27183338)
- [bisphenol A results in increased positive regulation of estrogen biosynthetic process] which results in increased abundance of Estradiol, in Tissues (PMID 27183338)
- bisphenol A results in increased positive regulation of glutathione biosynthetic process, in Testis (PMID 27474941)
- bisphenol A results in increased positive regulation of heart rate, in Embryonic Structures, Heart (PMID 30075455)
- bisphenol A results in increased positive regulation of hydrogen peroxide biosynthetic process, in Testis (PMID 27474941, 34010735)
- bisphenol A results in increased positive regulation of immune response, in Testis (PMID 35193009)
- bisphenol A results in increased positive regulation of inflammatory response, in Testis (PMID 34010735)
- bisphenol A results in increased positive regulation of lipid catabolic process, in Testis (PMID 34010735)
- bisphenol A affects regulation of histone methylation, in Testis (PMID 34010735)
- bisphenol A affects regulation of sperm capacitation, in Spermatozoa (PMID 35193009)
- bisphenol A results in increased S-adenosylhomocysteine metabolic process, in Testis (PMID 27474941)
- [bisphenol A results in increased S-adenosylhomocysteine metabolic process] which results in increased abundance of S-Adenosylhomocysteine, in Testis (PMID 27474941)
- bisphenol A affects spermatogenesis, in Spermatozoa (PMID 34678657, 37742580)
- [bisphenol A affects spermatogenesis] which affects sperm head, in Spermatozoa (PMID 34678657)
- [bisphenol A affects spermatogenesis] which affects sperm head plasma membrane, in Spermatozoa, Cell Membrane (PMID 37742580)
- bisphenol A affects sperm head, in Spermatozoa (PMID 34678657)
- bisphenol A results in decreased sperm motility, in Spermatozoa (PMID 37742580)
- allicin inhibits the reaction [bisphenol A results in decreased superoxide dismutase activity], in Liver (PMID 36860429)
- Betaine inhibits the reaction [bisphenol A results in decreased superoxide dismutase activity], in Liver (PMID 36860429)
- Bile Acids and Salts inhibits the reaction [bisphenol A results in decreased superoxide dismutase activity], in Liver (PMID 36860429)
- bisphenol A results in decreased superoxide dismutase activity, in Liver (PMID 36860429)
- Inositol inhibits the reaction [bisphenol A results in decreased superoxide dismutase activity], in Liver (PMID 36860429)
- [Resveratrol co-treated with bisphenol A] results in decreased superoxide dismutase activity, in Liver (PMID 36860429)
- bisphenol A affects testosterone biosynthetic process, in Plasma (PMID 34678657)
- [bisphenol A affects testosterone biosynthetic process] which affects the abundance of 11-ketotestosterone, in Plasma (PMID 34678657)
- [bisphenol A affects testosterone biosynthetic process] which results in decreased abundance of Testosterone, in Testis (PMID 35381366)
- [bisphenol A affects testosterone biosynthetic process] which results in decreased abundance of Testosterone, in Plasma (PMID 34678657)
- bisphenol A results in decreased triglyceride biosynthetic process, in Serum (PMID 26494506)
- bisphenol A results in decreased triglyceride biosynthetic process, in Liver (PMID 30579156)
- bisphenol A results in increased triglyceride biosynthetic process (PMID 26364221)
- allicin inhibits the reaction [[bisphenol A affects triglyceride metabolic process] which results in increased abundance of Triglycerides], in Liver (PMID 36860429)
- Bile Acids and Salts inhibits the reaction [[bisphenol A affects triglyceride metabolic process] which results in increased abundance of Triglycerides], in Liver (PMID 36860429)
- bisphenol A affects triglyceride metabolic process, in Liver (PMID 33621748, 34863079, 36860429)
- bisphenol A affects triglyceride metabolic process, in Plasma (PMID 34863079)
- [bisphenol A affects triglyceride metabolic process] which results in increased abundance of Triglycerides, in Liver (PMID 33621748, 34863079, 36860429)
- [bisphenol A affects triglyceride metabolic process] which results in increased abundance of Triglycerides, in Plasma (PMID 34863079)
- Inositol inhibits the reaction [[bisphenol A affects triglyceride metabolic process] which results in increased abundance of Triglycerides], in Liver (PMID 36860429)
- Resveratrol inhibits the reaction [[bisphenol A affects triglyceride metabolic process] which results in increased abundance of Triglycerides], in Liver (PMID 36860429)
